Biogenesis and release pathways of MSC-EVs
Mesenchymal stromal cell–derived extracellular vesicles in regenerative medicine: Standardisation, bioengineering and clinical translation. Yusuke Shimizu, et al. Regen Ther. 2026 Mar;31(NA). PMC12796862, F1

Biogenesis and release pathways of MSC-EVs. Schematic of the principal EV subtypes released by MSCs—small EVs of endosomal origin (often termed exosomes), microvesicles (ectosomes; budding from the plasma membrane) and apoptotic bodies (released during apoptosis), generated via exocytosis or ectocytosis. Key molecular regulators—such as ESCRT complexes, Rab GTPases, ceramides and tetraspanins—are indicated alongside typical size ranges and cargo profiles for each vesicle class. The figure created withBioRender.com, accessed on November 20, 2025
